MNXR168120: reaction in the MetaNetX namespace

Reaction: an N-acyl-(4R)-4-hydroxysphinganine + a 1,2-diacyl-sn-glycero-3-phosphoethanolamine = a 1,2-diacyl-sn-glycerol + an N-acyl-(4R)-4-hydroxysphinganine-1-phosphoethanolamine
Not balanced or not checked.

The same reaction in each source database:
- Rhea 42148: an N-acyl-(4R)-4-hydroxysphinganine + a 1,2-diacyl-sn-glycero-3-phosphoethanolamine = an N-acyl-(4R)-4-hydroxysphinganine-1-phosphoethanolamine + a 1,2-diacyl-sn-glycerol
